uridine phosphorylase
KEGG ortholog K00757
Symbol: udp, UPP
EC: 2.4.2.3

Reactions catalysed:
Uridine + Orthophosphate <=> Uracil + alpha-D-Ribose 1-phosphate (R01876)
Deoxyuridine + Orthophosphate <=> Uracil + 2-Deoxy-D-ribose 1-phosphate (R02484)
5-FU + alpha-D-Ribose 1-phosphate <=> 5-Fluorouridine + Orthophosphate (R08229)

Pathways:
Pyrimidine metabolism (map00240)
Drug metabolism - other enzymes (map00983)
Metabolic pathways (map01100)
Nucleotide metabolism (map01232)

Modules:
Pentose bisphosphate pathway (nucleoside degradation), archaea, nucleoside/NMP => 3-PGA/glycerone phosphate (M00968)

Functional classification:
Enzymes > 2. Transferases > 2.4  Glycosyltransferases > 2.4.2  Pentosyltransferases > 2.4.2.3  uridine phosphorylase

Genes in model organisms:
Homo sapiens (human): UPP2, UPP1
Mus musculus (house mouse): Upp1, Upp2
Drosophila melanogaster (fruit fly): CG17224, CG3788, CG6330
Caenorhabditis elegans (nematode): upp-1
Escherichia coli K-12 MG1655: udp
Rattus norvegicus (rat): Upp1, Upp2
Danio rerio (zebrafish): upp2, upp1

Cross-references:
COG: COG2820
GO: 0004850

References:
Watanabe S and Uchida T. Cloning and expression of human uridine phosphorylase. Biochem Biophys Res Commun 216:265-72 (1995) PMID:7488099
